SynGO synapse annotation of Sumo3
GO-CAM causal activity model. Organism: Mus musculus.
Rationale: "All SUMO proteins are expressed in an immature pro-form, in which they carry a C-terminal stretch of variable length (2-11 amino acids) after an invariant Gly-Gly motif that marks the C terminus of the mature protein. Removal of this C-terminal extension by SUMO-specific proteases is a prerequisite for the conjugation of SUMO to targets. The mature forms of SUMO2 and SUMO3 are 97% identical, but share only 50% sequence identity with SUMO1. SUMO1 and SUMO2/3 serve distinct functions, as they are conjugated to different target proteins in vivo." PMID:18000527 Thus antibodies tend to recognise both proteins and often SUMO2/3 is used to ambiguously refer to these proteins. Figure 1, 3, 4, S3, S4: SIM super-resolution microscopy of hippocampal neurons showed various antibodies that all recognised SUMO2/3 were partially colocalized with synaptophysin (SYP) and PSD95 (DLG4). It is likely that both SUMO2 and SUMO3 are omnipresent and this study detected both (and not only either) of these proteins with the "pan" antibodies. Further evidence for presence of both proteins at the synapse; - SUMO2 was shown to conjugate to postsynaptic gephyrin/GPHN (PMID:27819299) - SUMO2 knockout impaired the maintenance of hippocampal LTP (PMID:32910521) - SUMO2 was shown to localize to PSD fractions (PMID:14532281) - SUMO3 was shown to conjugate presynaptic protein mGluR7/GRM7 (PMID:26631532) - SUMO1&3 were shown to conjugate to α-Synuclein (PMID:25607946) - SUMO1&2&3 were shown to conjugate to CASK (PMID:18606847) - SUMO1&2&3 were all detected in mass-spec of cortical synaptosomes with a unique peptide (PMID:32439598) Authors reiterate that most SUMO2/3 is non-synaptic; "We imaged endogenous SUMO2/3 using a custom-made antibody against the protein (Matsuzaki et al., 2015) along with two neuronal markers, NeuN and Map2. Similarly to what has been found in other types of cells (Gareau and Lima, 2010), SUMO2/3 localizes mainly in the nucleus (Supplementary Figure S1A).". Experimental description: M&M: "Primary Cultures - Hippocampal neurons were prepared from two-day-old CD1 mice as described (Restelli et al., 2010)." antibody: SUMO2/3 (4 μg/mL Abcam, #196278. Immunogen: recombinant full length protein corresponding to Human Sumo 2 amino acids 2-95) SUMO2/3 (4 μg/mL Cell Signaling, #18H8. Immunogen: synthetic peptide from the amino terminus of human SUMO2/3 with epitope centered at aminoacid 7) PSD95 (4 μg/mL NeuroMab clone K28/43) synaptophysin (4 μg/mL Sigma, #S5768) Ubc9 (2 μg/mL Abcam, ab21193) Ubc9 (4 μg/mL Abcam, ab33044) SUMO Antibody Production: "Custom SUMO 1 and SUMO2 antibody were made as previously described (Matsuzaki et al., 2015). Briefly, a peptide corresponding to SUMO1 N-terminal residues C-terminus residues 73-97 (IADNHTPKELGMEEEDVIEVYQEQT) and a peptide corresponding to SUMO2 N-terminal residues 3-24 (EEKPKEGVKTENDHINLKVAGQ) were chemically synthesized and used for polyclonal antibody generation in rabbits. The antigen used to raise the SUMO2 polyclonal antibody differs from SUMO3 by only 2 amino acids and likely recognizes SUMO3 as well."
Gene products: Sumo3

Annotated activities:
1. activity of Sumo3 [cell-based assay, immunodetection assay, super-resolution microscopy: PMID 31749687]
   occurs in: presynaptic cytosol (part of glutamatergic synapse (part of hippocampal formation)) [PMID 31749687]